MNXR183733: reaction in the MetaNetX namespace

Reaction: 6-dehydro-SCB2 + phosphate = [(3S,4R)-4-(octanoyl)-5-oxooxolan-3-yl]methyl phosphate + H2O
Mass and charge balanced.
Compounds:
- 6-dehydro-SCB2 (MNXM818450; chebi:156004), C13H22O4, charge 0, SMILES CCCCCCCC(=O)[C@@H]1C(=O)OC[C@H]1CO
- phosphate (MNXM9; chebi:43474), HO4P, charge -2, SMILES [H]OP(=O)([O-])[O-]
- [(3S,4R)-4-(octanoyl)-5-oxooxolan-3-yl]methyl phosphate (MNXM819632; metacycM:CPD1UA-44), C13H21O7P, charge -2, SMILES CCCCCCCC(=O)[C@@H]1C(=O)OC[C@H]1COP(=O)([O-])[O-]
- H2O (WATER; mnx:WATER), H2O, charge 0, SMILES [H]O[H]
EC numbers: 3.1.3

The same reaction in each source database:
- MetaCyc RXN1UA-61: [(3S,4R)-4-(octanoyl)-5-oxooxolan-3-yl]methyl phosphate + H2O => 6-dehydro-SCB2 + phosphate
- ModelSEED rxn40900: H2O + [(3S)-4-octanoyl-5-oxooxolan-3-yl]methyl phosphate = Phosphate + (4R)-4-(hydroxymethyl)-3-octanoyloxolan-2-one
